Organism: Homo sapiens
Source: CORUM
Cell line: HEK 293T cells
Purification: anti tag coimmunoprecipitation
Reference: PMID 16672672

Subunits (2):
- PLXNA2 (plexin A2): Plexin-A2
- RANBP9 (RAN binding protein 9): Ran-binding protein 9

Complex: PLXNA2-RANBPM complex
RanBPM has the potential to link Plexin-A receptors to retrograde transport and microtubule function in axonal guidance.
Functions: retrograde transport, vesicle recycling within Golgi; signaling; neuron projection development
